N-terminal N,N-dimethyl-L-prolyl-L-prolyl-L-lysyl-[protein] (cpd42605) in ModelSEED biochemistry

Formed in:
- S-Adenosyl-L-methionine + N-terminal N-methyl-L-prolyl-L-prolyl-L-lysyl-[protein] <=> S-Adenosyl-homocysteine + H+ + N-terminal N,N-dimethyl-L-prolyl-L-prolyl-L-lysyl-[protein] (rxn53755)
- 2 S-Adenosyl-L-methionine + N-terminal L-prolyl-L-prolyl-L-lysyl-[protein] <=> 2 S-Adenosyl-homocysteine + 2 H+ + N-terminal N,N-dimethyl-L-prolyl-L-prolyl-L-lysyl-[protein] (rxn53756)